Curated chemical-gene interactions, Comparative Toxicogenomics Database
Organism: organism not stated

Interactions in context:
- CYP2C9 protein results in increased abundance of the compound (PMID 27130197)
- CYP2C9 protein results in increased metabolism of the compound (PMID 27130197)
- [CYP2C9 protein results in increased oxidation of Diclofenac] which results in increased chemical synthesis of the compound (PMID 24552538)

Compound: 4'-hydroxydiclofenac (MeSH C108036)
